Pathway figure: Specialized Pro-Resolving Mediators in Modifying Host Defense and Decreasing Bacterial Virulence
Paper: Role of Specialized Pro-Resolving Mediators in Modifying Host Defense and Decreasing Bacterial Virulence. Julianne M. Thornton, et al. Molecules. 2021 Nov;26(22):6970. PMC8618792, F2
Text mining of the figure suggests these Homo sapiens genes: ERVK-8, ERVK-10, ERVK-9, ERVK-21, ERVK-18, ERVK-25, ERVK-24, ERVK-19, DNAI7, LAS1L, LIMASI, LIPE

Caption: Bacteria such as Pseudomonas aeruginosa activate a quorum sensing signaling pathway when their population density reaches a particular threshold. In LasI/LasR pathway, LasI signaling increases production of quorum sensing inducer, N-3-oxododecanoyl-homoserine lactone (3—OC12-HSL). 3—OC12-HSL binds to its cognate receptor LasR, and then increases expression of virulence genes. This promotes release of exotoxins and proteases, and increases antibiotic resistance as well as biofilm formation, all of which augments virulence. LxA4 binds to and inhibits LasR receptor, which reduces Pseudomonas aeruginosa virulence.
